Pathway: molybdopterin biosynthesis
Organism: Aedes aegypti (Yellowfever mosquito) (Culex aegypti)

Class: Cofactor biosynthesis

Member: Adenylyltransferase and sulfurtransferase MOCS3, gene AAEL004607, UniProt Q17CA7, EC 2.7.7.80, 2.8.1.11
  [molybdopterin-synthase sulfur-carrier protein]-C-terminal Gly-Gly + ATP + H(+) = [molybdopterin-synthase sulfur-carrier protein]-C-terminal Gly-Gly-AMP + diphosphate [RHEA:43616]
  [molybdopterin-synthase sulfur-carrier protein]-C-terminal Gly-Gly-AMP + S-sulfanyl-L-cysteinyl-[cysteine desulfurase] + AH2 = [molybdopterin-synthase sulfur-carrier protein]-C-terminal-Gly-aminoethanethioate + L-cysteinyl-[cysteine desulfurase] + A + AMP + 2 H(+) [RHEA:48612]
  Cofactors: Zn(2+)
  Location: Cytoplasm, cytosol
  Function: Plays a central role in 2-thiolation of mcm(5)S(2)U at tRNA wobble positions of cytosolic tRNA(Lys), tRNA(Glu) and tRNA(Gln). Also essential during biosynthesis of the molybdenum cofactor. Acts by mediating the C-terminal thiocarboxylation of sulfur carriers URM1 and MOCS2A. Its N-terminus first activates URM1 and MOCS2A as acyl-adenylates (-COAMP), then the persulfide sulfur on the catalytic cysteine is transferred to URM1 and MOCS2A to form thiocarboxylation (-COSH) of their C-terminus. The reaction probably involves hydrogen sulfide that is generated from the persulfide intermediate and that acts as a nucleophile towards URM1 and MOCS2A. Subsequently, a transient disulfide bond is formed. Does not use thiosulfate as sulfur donor; NFS1 probably acting as a sulfur donor for thiocarboxylation reactions.
  Evidence for the pathway: by sequence model
Member: Molybdopterin synthase catalytic subunit 1, gene Mocs2-1, UniProt Q171H3, EC 2.8.1.12
  2 [molybdopterin-synthase sulfur-carrier protein]-C-terminal-Gly-aminoethanethioate + cyclic pyranopterin phosphate + H2O = molybdopterin + 2 [molybdopterin-synthase sulfur-carrier protein]-C-terminal Gly-Gly + 2 H(+) [RHEA:26333]
  Location: Cytoplasm
  Function: Catalytic subunit of the molybdopterin synthase complex, a complex that catalyzes the conversion of precursor Z into molybdopterin. Acts by mediating the incorporation of 2 sulfur atoms from thiocarboxylated MOCS2A into precursor Z to generate a dithiolene group.
  Evidence for the pathway: by sequence model
Member: Molybdopterin synthase sulfur carrier subunit, gene Mocs2-1, UniProt Q1DGL5
  Location: Cytoplasm
  Function: Acts as a sulfur carrier required for molybdopterin biosynthesis. Component of the molybdopterin synthase complex that catalyzes the conversion of precursor Z into molybdopterin by mediating the incorporation of 2 sulfur atoms into precursor Z to generate a dithiolene group. In the complex, serves as sulfur donor by being thiocarboxylated (-COSH) at its C-terminus by MOCS3. After interaction with MOCS2B, the sulfur is then transferred to precursor Z to form molybdopterin.
  Evidence for the pathway: by sequence model
Member: Molybdopterin synthase catalytic subunit 2, gene Mocs2-2, UniProt Q1DGL6, EC 2.8.1.12
  2 [molybdopterin-synthase sulfur-carrier protein]-C-terminal-Gly-aminoethanethioate + cyclic pyranopterin phosphate + H2O = molybdopterin + 2 [molybdopterin-synthase sulfur-carrier protein]-C-terminal Gly-Gly + 2 H(+) [RHEA:26333]
  Location: Cytoplasm
  Function: Catalytic subunit of the molybdopterin synthase complex, a complex that catalyzes the conversion of precursor Z into molybdopterin. Acts by mediating the incorporation of 2 sulfur atoms from thiocarboxylated MOCS2A into precursor Z to generate a dithiolene group.
  Evidence for the pathway: by sequence model
